Pathway figure: Viperin restricts chikungunya virus replication and pathology
Paper: Viperin restricts chikungunya virus replication and pathology. Terk-Shin Teng, et al. J Clin Invest. 2012 Dec 3;122(12):4447-4460. PMC3533538, F9
Candidate Homo sapiens genes, from OCR of the figure and alias matching: IFNA1, IFIH1, RIGI, RTN2, BCAR3, EIF2AK2, IRF7, IRF3, STAT1, STAT2, IRF9

Caption: Upon infection of target cells, the presence of CHIKV RNA in the cytoplasm can be detected by pathogen receptors such as RIG-I and MDA5 to trigger the innate immune response. Consequentially, this leads to the activation of signaling pathways that regulate IRF3 and IRF7 to induce type I IFN expression. Secretion of type I IFNs to their receptors then induces the JAK/STAT pathway for the regulation of a positive feedback loop for type I IFN production via IRF7. In parallel, induction of type I IFN signaling leads to the expression of various ISGs regulated by ISGF3 to control CHIKV infection. Viperin is induced and targeted to the ER via the N-terminal amphipathic α-helical domain. This triggers an ER stress response that activates PKR to interfere with the synthesis of viral proteins essential for CHIKV replication. Synthesis of CHIKV nsP2, a helicase/protease, acts to contravene the type I IFN–mediated JAK/STAT signaling pathway. However, viperin induction could circumvent CHIKV nsP2 and control CHIKV replication, emphasizing its role as a multifunctional protein.
